Reaction catalysed:
- nitrite + NAD(+) + H2O = nitrate + NADH + H(+)
Rhea reactions: nitrite + NAD(+) + H2O = nitrate + NADH + H(+) (RHEA:17913)
Cofactors recorded on its proteins: FAD (25), heme (25), Mo-molybdopterin (25)

Swiss-Prot proteins (25 in 18 organisms):
- Arabidopsis thaliana (Mouse-ear cress): NIA1 (P11832), NIA2 (P11035)
- Brassica napus (Rape): NIA1 (P39867), NIA2 (P39868)
- Chlorella vulgaris (Green alga): Q01170
- Cichorium intybus (Chicory): NIA (P43101)
- Cucurbita maxima (Pumpkin) (Winter squash): P17569
- Glycine max (Soybean) (Glycine hispida): INR1 (P54233), INR2 (P39870)
- Hordeum vulgare (Barley): P27967, P27969
- Lotus japonicus (Lotus corniculatus var. japonicus): NIA (P39869)
- Lotus tetragonolobus (Winged pea) (Tetragonolobus purpureus): NIA (P39882)
- Nicotiana tabacum (Common tobacco): NIA1 (P11605), NIA2 (P08509)
- Oryza sativa subsp. japonica (Rice): NIA1 (P16081)
- Petunia hybrida (Petunia): NIA (P36859)
- Phaseolus vulgaris (Kidney bean) (French bean): NIA1 (P39865), NIA2 (P39866)
- Solanum lycopersicum (Tomato) (Lycopersicon esculentum): NIA (P17570)
- Spinacia oleracea (Spinach): NIA (P23312)
- Ulva prolifera (Green seaweed) (Enteromorpha prolifera): A0A286R227
- Volvox carteri (Green alga): NITA (P36841)
- Zea mays (Maize): NNR1 (P17571), P49102

This is EC 1.7.1.1, nitrate reductase (NADH).
Other names: assimilatory NADH:nitrate reductase; assimilatory nitrate reductase; NADH:nitrate oxidoreductase; NADH-dependent nitrate reductase; NADH-nitrate reductase; nitrate reductase (NADH2)
Class: Oxidoreductases (EC 1.-.-.-) > Acting on other nitrogenous compounds as donors (EC 1.7.-.-) > With NAD(+) or NADP(+) as acceptor (EC 1.7.1.-)
Comments:
- Formerly EC 1.6.6.1 and EC 1.7.99.4.
